S-adenosyl-L-methionine biosynthesis in Clavibacter michiganensis subsp. michiganensis (strain NCPPB 382)

Class: Amino-acid biosynthesis

Sub-pathway: S-adenosyl-L-methionine from L-methionine
Step 1 of 1: S-adenosylmethionine synthase, gene metK (CMM_1777), UniProt A5CRX0, EC 2.5.1.6
  L-methionine + ATP + H2O = S-adenosyl-L-methionine + phosphate + diphosphate [RHEA:21080]
  Cofactors: Mg(2+), K(+)
  Location: Cytoplasm
  Evidence for the pathway: by sequence model
